Data on one enzyme class from the literature (BRENDA) (part 11 of 11)
Application in Hyphomicrobium zavarzinii: analysis (the enzyme is useful for direct detection of formaldehyde in air by a novel NAD+- and glutathione-independent formaldehyde dehydrogenase-based biosensor, the sensor depends on the enzymatic conversion of the analyte to formic acid, method development, overview) [Achmann 2008]
Natural substrates and products in Arabidopsis thaliana Columbia: S-nitrosoglutathione + NADH -> ? + NAD+ [Frungillo 2013]
Natural substrates and products in Helianthus annuus X55: S-nitrosoglutathione + NADH -> ? + NAD+ [Leterrier 2011]
Natural substrates and products in Rattus norvegicus Sprague Dawley: S-nitrosoglutathione + NADH + H+ => GSSG + ammonia + NAD+ [Castillo 2021]

Substrates and products in Komagataella pastoris IFP 206: formaldehyde + glutathione + NAD+ -> S-formylglutathione + NADH + H+ [Allais 1983]

Natural substrates and products in Ogataea angusta Tf 11-6: formaldehyde + glutathione + NAD+ -> S-formylglutathione + NADH + H+ (the true substrate is S-hydroxymethylglutathione, spontaneously formed from formaldehyde and glutathione) [Ben Ali 2007, Nikitina 2007]

Organism in unnamed organism: Epipremnum aureum [Tada 2011]

Enzyme: EC 1.1.1.284: S-(hydroxymethyl)glutathione dehydrogenase.
Protein in Hyphomicrobium zavarzinii: studied in [Achmann 2008]
Protein in Arabidopsis thaliana Columbia: studied in [Frungillo 2013]
Protein in Helianthus annuus X55: resistant to infection by the pathogen Plasmopara halstedii [Leterrier 2011]
Protein in Rattus norvegicus Sprague Dawley: Adh4 (Q7TQ90) (multienzyme complex) [Castillo 2021]
Protein in Hyphomicrobium zavarzinii ZV 580: studied in [Achmann 2008]
Protein in Rattus norvegicus Wistar: male [Galbis-Estrada 2012]
Protein in Paecilomyces variotii NBRC 109023: U6C832 [Oka 2015]
Protein in Pyricularia oryzae ATCC MYA-4617: MGG_06011 (G4N4N6) [Zhang 2015]
Protein in Mus musculus C57BL/6J: Adh5 (P28474) [Casin 2018]
Protein in Arabidopsis thaliana Col-0: ADH2 (Q96533) [Zhang 2021]

References:
[Allais 1983] Allais, J.J.; Louktibi, A.; Baratti, J. Oxidation of methanol by the yeast, Pichia pastoris. Purification and properties of the formaldehyde dehydrogenase (1983), Agric. Biol. Chem., 47, 1509-1516.
[Ben Ali 2007] Ben Ali, M.; Gonchar, M.; Gayda, G.; Paryzhak, S.; Maaref, M.A.; Jaffrezic-Renault, N.; Korpan, Y. Formaldehyde-sensitive sensor based on recombinant formaldehyde dehydrogenase using capacitance versus voltage measurements (2007), Biosens. Bioelectron., 22, 2790-2795.
[Nikitina 2007] Nikitina, O.; Shleev, S.; Gayda, G.; Demkiv, O.; Gonchar, M.; Gorton, L.; Csoeregi, E.; Nistor, M. Bi-enzyme biosensor based on NAD+- and glutathione-dependent recombinant formaldehyde dehydrogenase and diaphorase for formaldehyde assay (2007), Sens. Actuators B Chem., B125, 1-9.
[Achmann 2008] Achmann, S.; Hermann, M.; Hilbrig, F.; Jerome, V.; Haemmerle, M.; Freitag, R.; Moos, R. Direct detection of formaldehyde in air by a novel NAD+- and glutathione-independent formaldehyde dehydrogenase-based biosensor (2008), Talanta, 75, 786-791.
[Frungillo 2013] Frungillo, L.; de Oliveira, J.F.; Saviani, E.E.; Oliveira, H.C.; Martinez, M.C.; Salgado, I. Modulation of mitochondrial activity by S-nitrosoglutathione reductase in Arabidopsis thaliana transgenic cell lines (2013), Biochim. Biophys. Acta, 1827, 239-247.
[Galbis-Estrada 2012] Galbis-Estrada, C.; Pons-Vazquez, S.; Gallego-Pinazo, R.; Lleo-Perez, A.; Garcia-Medina, J.J.; Bou, V.V.; Sanz-Solana, P.; Pinazo-Duran, M.D. Glutathione-dependent formaldehyde dehydrogenase (ADH3) and low km mitochondrial aldehyde dehydrogenase (ALDH2). New evidence for differential expression in the rat retina in response to oxidative stress (2012), Free Radic. Res., 46, 77-84.
[Tada 2011] Tada, Y.; Kidu, Y. Glutathione-dependent formaldehyde dehydrogenase from golden pothos (Epipremnum aureum) and the production of formaldehyde detoxifying plants (2011), Plant Biotechnol., 28, 373-378.
[Leterrier 2011] Leterrier, M.; Chaki, M.; Airaki, M.; Valderrama, R.; Palma, J.M.; Barroso, J.B.; Corpas, F.J. Function of S-nitrosoglutathione reductase (GSNOR) in plant development and under biotic/abiotic stress (2011), Plant Signal. Behav., 6, 789-793.
[Oka 2015] Oka, T.; Komachi, Y.; Ohshima, K.; Kawano, Y.; Fukuda, K.; Nagahama, K.; Ekino, K.; Nomura, Y. Isolation, sequencing, and heterologous expression of the Paecilomyces variotii gene encoding S-hydroxymethylglutathione dehydrogenase (fldA) (2015), Appl. Microbiol. Biotechnol., 99, 1755-1763.
[Zhang 2015] Zhang, Z.; Wang, J.; Chai, R.; Qiu, H.; Jiang, H.; Mao, X.; Wang, Y.; Liu, F.; Sun, G. An S-(hydroxymethyl)glutathione dehydrogenase is involved in conidiation and full virulence in the rice blast fungus Magnaporthe oryzae (2015), PLoS ONE, 10, e0120627.
[Castillo 2021] Castillo, O.A.; Herrera, G.; Manriquez, C.; Rojas, A.F.; Gonzalez, D.R. Pharmacological inhibition of S-nitrosoglutathione reductase reduces cardiac damage induced by ischemia-reperfusion (2021), Antioxidants (Basel), 10, 555 .
[Casin 2018] Casin, K.M.; Fallica, J.; Mackowski, N.; Veenema, R.J.; Chan, A.; St Paul, A.; Zhu, G.; Bedja, D.; Biswal, S.; Kohr, M.J. S-Nitrosoglutathione reductase is essential for protecting the female heart from ischemia-reperfusion injury (2018), Circ. Res., 123, 1232-1243 .
[Zhang 2021] Zhang, L.; Song, H.; Li, B.; Wang, M.; Di, D.; Lin, X.; Kronzucker, H.J.; Shi, W.; Li, G. Induction of S-nitrosoglutathione reductase protects root growth from ammonium toxicity by regulating potassium homeostasis in Arabidopsis and rice (2021), J. Exp. Bot., 72, 4548-4564 .